# Eukaryotic translation initiation factor 4E (EIF4E, UniProt P06730)

Organism: Homo sapiens

## Reactions it takes part in
EIF4EBP1+EIF4E => [Eukaryotic translation initiation factor 4E:EIF4G complex:EIF4A1+EIF4A2]
MAP kinase-interacting serine/threonine-protein kinase 1 (MKNK1) => [Eukaryotic translation initiation factor 4E:EIF4G complex:EIF4A1+EIF4A2]
PPP2CA => [Eukaryotic translation initiation factor 4E:EIF4G complex:EIF4A1+EIF4A2]
PPP2CA + EIF4EBP1+EIF4E + MAP kinase-interacting serine/threonine-protein kinase 1 (MKNK1) => [Eukaryotic translation initiation factor 4E:EIF4G complex:EIF4A1+EIF4A2]
[Eukaryotic translation initiation factor 4E:EIF4G complex:EIF4A1+EIF4A2] + Eukaryotic translation initiation factor 4B (EIF4B) + Cap => [Eukaryotic translation initiation factor 4E:EIF4G complex:EIF4A1+EIF4A2:Eukaryotic translation initiation factor 4B (EIF4B)]
[Eukaryotic translation initiation factor 4E:EIF4G complex:EIF4A1+EIF4A2:Eukaryotic translation initiation factor 4B (EIF4B)] => Secondary Structure Unwinding
[40S ribosomal protein S6 (RPS6):Eukaryotic translation initiation factor 3 subunit A (EIF3A):40S Ribosomal Subunit] + Secondary Structure Unwinding => [Eukaryotic translation initiation factor 4E:EIF4G complex:EIF4A1+EIF4A2:Eukaryotic translation initiation factor 4B (EIF4B):Eukaryotic translation initiation factor 3 subunit A (EIF3A):40S Ribosomal Subunit]
[Eukaryotic translation initiation factor 4E:EIF4G complex:EIF4A1+EIF4A2:Eukaryotic translation initiation factor 4B (EIF4B):Eukaryotic translation initiation factor 3 subunit A (EIF3A):40S Ribosomal Subunit] + 60S Ribosomal Subunit + Elongation factors => Release of Initiation Factors + [40S Ribosomal Subunit:60S Ribosomal Subunit]